MNXR196998: reaction in the MetaNetX namespace

Reaction: (2S,3R)-2-hydroxy-3-(indol-3-yl)butanoate + 4,5-dehydro-L-arginine + ATP = diphosphate + (2R,4E)-2-amino-5-({[(2S,3R)-2-hydroxy-3-(1H-indol-3-yl)butanamido]methanimidoyl}amino)pent-4-enoate + H(+) + AMP
Mass and charge balanced.

The same reaction in each source database:
- ModelSEED rxn44507: ATP + 4,5-dehydro-L-arginine + (2S,3R)-2-hydroxy-3-(1H-indol-3-yl)butanoate = PPi + AMP + H+ + (2R,4E)-2-amino-5-({[(2S,3R)-2-hydroxy-3-(1H-indol-3-yl)butanamido]methanimidoyl}amino)pent-4-enoate
